Organism: Aliivibrio salmonicida (strain LFI1238) (Vibrio salmonicida (strain LFI1238))

Sub-pathway: glycine from L-serine
Step 1 of 1: Serine hydroxymethyltransferase, gene glyA (VSAL_I0864), UniProt B6EHX0, EC 2.1.2.1
  (6R)-5,10-methylene-5,6,7,8-tetrahydrofolate + glycine + H2O = (6S)-5,6,7,8-tetrahydrofolate + L-serine [RHEA:15481]
  Cofactors: pyridoxal 5'-phosphate
  Location: Cytoplasm
  Function: Catalyzes the reversible interconversion of serine and glycine with tetrahydrofolate (THF) serving as the one-carbon carrier. This reaction serves as the major source of one-carbon groups required for the biosynthesis of purines, thymidylate, methionine, and other important biomolecules. Also exhibits THF-independent aldolase activity toward beta-hydroxyamino acids, producing glycine and aldehydes, via a retro-aldol mechanism.
  Evidence for the pathway: by sequence model

Pathway: glycine biosynthesis (amino-acid biosynthesis) in Aliivibrio salmonicida (strain LFI1238) (Vibrio salmonicida (strain LFI1238)).
